Reaction: estrone (MNXM734122) [side 1] = estrone (MNXM734122) [side 2]
Mass and charge balanced. Transport between compartments.
Compounds:
- estrone (MNXM734122; chebi:17263), C18H22O2, charge 0, SMILES C[C@]12CC[C@@H]3C4=C(C=C(O)C=C4)CC[C@H]3[C@@H]1CCC2=O

The same reaction in each source database:
- BiGG: Estrone cytosol [cytosol] = Estrone cytosol [endoplasmic reticulum]
- BiGG: Estrone cytosol [model boundary] = Estrone cytosol [extracellular]
- VMH: estrone [cytosol] => estrone [extracellular]
- VMH: estrone [extracellular] => estrone [periplasm]
- VMH: estrone [cytosol] => estrone [periplasm]
- VMH: estrone [endoplasmic reticulum] => estrone [cytosol]
- VMH: estrone [cytosol] => estrone [lysosome]

Names: Estrone intracellular transport; Exchange of Estrone

Source identifiers: BiGG ESTRONEtr, BiGG EX_estrone_e, VMH ESTRONEt, VMH ESTRONEtex, VMH ESTRONEtpp, VMH ESTRONEtr, VMH HMR_2040
MetaNetX MNXR97963
